MNXR134097: 11beta-hydroxysteroid dehydrogenase

Reaction: H(+) + 7-oxolithocholate + NADPH = NADP(+) + chenodeoxycholate
Mass and charge balanced.
Compounds:
- H(+) (MNXM1; mnx:PROTON), H, charge 1, SMILES [H+]
- 7-oxolithocholate (MNXM65054; chebi:78605), C24H37O4, charge -1, SMILES C[C@H](CCC(=O)[O-])[C@H]1CC[C@H]2[C@@H]3C(=O)C[C@@H]4C[C@H](O)CC[C@]4(C)[C@H]3CC[C@]12C
- NADPH (MNXM738702; chebi:57783), C21H26N7O17P3, charge -4, SMILES NC(=O)C1=CN([C@@H]2O[C@H](COP(=O)([O-])OP(=O)([O-])OC[C@H]3O[C@@H](N4C=NC5=C4N=CN=C5N)[C@H](OP(=O)([O-])[O-])[C@@H]3O)[C@@H](O)[C@H]2O)C=CC1
- NADP(+) (MNXM5; chebi:58349), C21H25N7O17P3, charge -3, SMILES NC(=O)C1=CC=C[N+]([C@@H]2O[C@H](COP(=O)([O-])OP(=O)([O-])OC[C@H]3O[C@@H](N4C=NC5=C4N=CN=C5N)[C@H](OP(=O)([O-])[O-])[C@@H]3O)[C@@H](O)[C@H]2O)=C1
- chenodeoxycholate (MNXM727182; chebi:36234), C24H39O4, charge -1, SMILES C[C@H](CCC(=O)[O-])[C@H]1CC[C@H]2[C@@H]3[C@H](O)C[C@@H]4C[C@H](O)CC[C@]4(C)[C@H]3CC[C@]12C
EC numbers: 1.1.1.146 (11beta-hydroxysteroid dehydrogenase); 1.1.1.159 (7alpha-hydroxysteroid dehydrogenase); 1.1.1.50 (3alpha-hydroxysteroid 3-dehydrogenase (Si-specific))

The same reaction in each source database:
- Rhea 53820: chenodeoxycholate + NADP(+) = 7-oxolithocholate + NADPH + H(+)
- SABIO-RK 9897: NADP+ + Chenodeoxycholate = H+ + NADPH + 3alpha-Hydroxy-7-oxo-5beta-cholanate
